Novel Therapeutic Strategies for Ischemic Stroke: Recent Insights into Autophagy
Novel Therapeutic Strategies for Ischemic Stroke: Recent Insights into Autophagy. Xiaocheng Lu, et al. Oxid Med Cell Longev. 2022;2022:3450207. PMC9200548, F2

Manipulation of autophagy in microglia after ischemic stroke. CTRP1 inhibits microglia autophagy and inflammation response by regulating the Akt/mTOR pathway after IS []. Microglia-specific PGC-1α activates autophagy through promoting the expression of ULK1 in an ERRα-dependent manner, thereby suppressing neuroinflammation []. Inhibition of PTPIB mitigates microglial activation by inhibiting PERK/eIF2α-dependent autophagy after ischemic stroke []. A proteolytic relay through the early CatE/TRAIL-dependent proteasomal and late CatB-dependent autophagic pathways for NF-κB activation plays an essential role in the neurotoxic polarization of microglia following ischemic stroke []. Geniposide and progesterone inhibits NLRP3 inflammasome activation via suppression autophagy in microglial cells in OGD and ischemic brain injury models [, ].

Automatic matches of the figure's words to Homo sapiens gene names (unchecked): C1QTNF1, AKT1, AKT2, AKT3, PPARGC1A, MTOR, ESRRA, EIF2AK3, ELF2, EIF2S1, EIF2S3, EIF2S2, TNFSF10, TYRP1, CTSE, NFKB1, RELA, RELB, REL, NFKB2
